Pathway figure: HepatoDyn: A Dynamic Model of Hepatocyte Metabolism That Integrates 13C Isotopomer Data
Paper: HepatoDyn: A Dynamic Model of Hepatocyte Metabolism That Integrates 13C Isotopomer Data. Carles Foguet, et al. PLoS Comput Biol. 2016 Apr;12(4):e1004899. PMC4849781, Fig 2
Text mining of the figure suggests these Homo sapiens genes: GRAP, GLC1P, PALM, CAT, CMA1, MPI

Caption: In this representation, reactions associated with the glycolytic and gluconeogenic pathways are coloured in blue, reactions associated with glycogen metabolism are coloured in purple, reactions associated with the pentose phosphate pathway are coloured in pink, reactions associated with the Krebs cycle are coloured in orange, reactions associated with fatty acid metabolism are coloured in red and other reactions associated with redox and energy metabolism are coloured in green. Specifically, the reactions id of each reaction represented are 1:glctr, 2: gka, 3 g6pasea, 4: gkb, 5: g6paseb, 6: gpia, 7: gpib, 8: pfkla1, 9: fbasea1, 10: pfklb1, 11: fbaseb1, 12: pfkla2, 13: fbasea2, 14: pfklb2, 15: fbaseb2, 16: aldo1, 17: aldo2, 18: aldo3, 19: tim, 20: trik, 21: fruhk, 22: frutr, 23: gapdh, 24: pgk, 25: pgm, 26: eno, 27: pepck, 28: pk, 29: ldh, 30: lactr, 31: pyrtr, 32: mpyrtr, 33: pc, 34: dic, 35: pglm, 36: ugt, 37: gs, 38: gp, 39: g6pdh, 40: pgndh, 41: rpi, 42: rul5pepi, 43: tk1, 44: tk2, 45: tk3, 46: ta, 47: pdh, 48: cs, 49: aco, 50: idh, 51: kdh, 52: scs, 53: sdh, 54: fh, 55: mmdh, 56: malic, 57: citmtr, 58: citly, 59: acoacar, 60: fasyn, 61: box, 62: aatc, 63: aspglumtrans, 64: aatm, 65: malkgmtrans, 66: cmdh, 67: transa, 68: glutr, 69: glyc3pcdh, 70: glyc3pmdh, 71: nadhdh, 72: coqhoxi, 73: atpase, 74: pimtr, 75: pitr, 76: ppase, 77: atpmtrans, 78: cndk1, 79: cndk2, 80: mndk and 81 adk. Invisible reactions are not shown for clarity. The full lists of metabolites and reactions can be found on and Tables respectively.
